Urea C-13 Drug Metabolism (SMP0130503, PW132171)

Organism: Homo sapiens
Category: Metabolite Pathway / Metabolic

Description
Urea C-13 is a drug that is not metabolized by the human body as determined by current research and biotransformer analysis. Urea C-13 passes through the liver and is then excreted from the body mainly through the kidney.

Proteins
Solute carrier organic anion transporter family member 1B1 (SLCO1B1, Q9Y6L6)

Compounds and other labels in the diagram
Liver

References
PMID 29126136, PMID 10358072, PMID 10601278, PMID 10644574